# T-ALL

Organism: Homo sapiens
Source: PhosphoSitePlus disease-associated sites

Proteins with increased modification (1):
- IRAK1 (interleukin 1 receptor associated kinase 1): T209-p increased; PMID 26068967
